# Dspp
Organism: Mus musculus
Protein name: Dentin sialophosphoprotein

Receptors in cell-cell communication lists:
- Itgb6 (Integrin beta-6): listed by CellTalkDB, ConnectomeDB2025; PMID 27430624
- Itgav (Integrin alpha-V): listed by CellTalkDB; PMID 18292776
- Itgav+Itgb1: listed by CellChatDB v2; DSPP signalling; ecm-receptor; KEGG: mmu04512
- Itgav+Itgb6: listed by CellChatDB v2; DSPP signalling; ecm-receptor; KEGG: mmu04512